MNXR105475: Active transport

Reaction: pyruvate (MNXM23) [side 1] + acetoacetate (MNXM729595) [side 2] = pyruvate (MNXM23) [side 2] + acetoacetate (MNXM729595) [side 1]
Mass and charge balanced. Transport between compartments.
Compounds:
- pyruvate (MNXM23; chebi:15361), C3H3O3, charge -1, SMILES CC(=O)C(=O)[O-]
- acetoacetate (MNXM729595; chebi:13705), C4H5O3, charge -1, SMILES CC(=O)CC(=O)[O-]
EC numbers: 2.A.1.13.1

The same reaction in each source database:
- BiGG r1464 (Active transport): Pyruvate [cytosol] + Acetoacetate [mitochondrion] = Acetoacetate [cytosol] + Pyruvate [mitochondrion]
- BiGG r2079 (Major Facilitator(MFS)): Pyruvate [cytosol] + Acetoacetate [extracellular] = Acetoacetate [cytosol] + Pyruvate [extracellular]
- VMH r1464: Pyruvate [mitochondrion] + Acetoacetate [cytosol] => Pyruvate [cytosol] + Acetoacetate [mitochondrion]
- VMH r2079: Acetoacetate [cytosol] + Pyruvate [extracellular] => Pyruvate [cytosol] + Acetoacetate [extracellular]
